Curated chemical-gene interactions, Comparative Toxicogenomics Database (part 2 of 2)
Organism: Homo sapiens

- SESN2 protein inhibits the reaction [the compound results in increased expression of NFE2L2 protein] (PMID 31054940)
- [benzyloxycarbonylleucyl-leucyl-leucine aldehyde co-treated with the compound] results in increased expression of NQO1 mRNA (PMID 33434570)
- [benzyloxycarbonylleucyl-leucyl-leucine aldehyde co-treated with the compound] results in increased expression of NQO1 protein (PMID 33434570)
- SESN2 protein inhibits the reaction [the compound results in increased expression of NQO1 protein] (PMID 31054940)
- the compound results in increased expression of and results in increased cleavage of PARP1 protein (PMID 39486598)
- [hydroquinone co-treated with the compound] affects the expression of PDGFRB mRNA (PMID 32198055)
- [the compound results in decreased abundance of Iron] which results in increased expression of PMP22 mRNA (PMID 12393473)
- Dimethyl Sulfoxide promotes the reaction [the compound results in decreased activity of POR protein] (PMID 11368792)
- the compound promotes the reaction [Dimethyl Sulfoxide results in decreased activity of POR protein] (PMID 11368792)
- [hydroquinone co-treated with the compound] affects the expression of RAP1A mRNA (PMID 32198055)
- [hydroquinone co-treated with the compound] affects the expression of RAP1A protein (PMID 32198055)
- [hydroquinone co-treated with the compound] affects the expression of RAPGEF2 mRNA (PMID 32198055)
- [hydroquinone co-treated with the compound] affects the expression of RAPGEF2 protein (PMID 32198055)
- [hydroquinone co-treated with the compound] affects the expression of RASSF5 mRNA (PMID 32198055)
- [hydroquinone co-treated with the compound] affects the expression of RASSF5 protein (PMID 32198055)
- Acetylcysteine inhibits the reaction [the compound results in increased expression of SESN2 protein] (PMID 31054940)
- the compound inhibits the reaction [[lead acetate results in increased abundance of Lead] which results in decreased expression of SYN1 protein] (PMID 36096218)
- [the compound results in decreased abundance of Iron] which results in increased expression of TFRC mRNA (PMID 12393473)
- hydroquinone promotes the reaction [the compound results in decreased expression of TFRC mRNA] (PMID 21414390)
- hydroxyhydroquinone promotes the reaction [the compound results in decreased expression of TFRC mRNA] (PMID 21414390)
- Phenol promotes the reaction [the compound results in decreased expression of TFRC mRNA] (PMID 21414390)
- [the compound co-treated with Tretinoin] affects the localization of TGM2 protein (PMID 15556610)

Effects on cell and tissue processes:
- the compound results in increased apoptotic process, in Cells, Cultured, Brain, Microvessels (PMID 20737478)
- the compound results in increased apoptotic process, in Hep G2 Cells (PMID 39486598)
- HSPA8 protein inhibits the reaction [the compound results in increased apoptotic process], in Hep G2 Cells (PMID 39486598)
- the compound inhibits the reaction [[lead acetate results in increased abundance of Lead] which results in decreased axonogenesis], in Cell Line, Tumor, Axons (PMID 36096218)
- bafilomycin A inhibits the reaction [the compound inhibits the reaction [Rotenone results in increased cell death]], in Neurons, Cell Line, Tumor (PMID 24451142)
- the compound inhibits the reaction [Rotenone results in increased cell death], in Neurons, Cell Line, Tumor (PMID 24451142)
- zinc protoporphyrin inhibits the reaction [the compound inhibits the reaction [Rotenone results in increased cell death]], in Neurons, Cell Line, Tumor (PMID 24451142)
- the compound results in decreased cellular metabolic process, in Hep G2 Cells (PMID 39486598)
- HSPA8 protein inhibits the reaction [the compound results in decreased cellular metabolic process], in Hep G2 Cells (PMID 39486598)
- the compound results in increased cellular response to DNA damage stimulus, in Caco-2 Cells (PMID 32671443)
- the compound results in increased DNA catabolic process, endonucleolytic, in Hep G2 Cells (PMID 39486598)
- HSPA8 protein inhibits the reaction [the compound results in increased DNA catabolic process, endonucleolytic], in Hep G2 Cells (PMID 39486598)
- diphenyleneiodonium promotes the reaction [[the compound results in decreased energy homeostasis] which results in decreased abundance of Adenosine Triphosphate], in HL-60 Cells (PMID 31356851)
- diphenyleneiodonium promotes the reaction [N-methyl-4-aminoantipyrine promotes the reaction [the compound results in decreased energy homeostasis]], in HL-60 Cells (PMID 31356851)
- diphenyleneiodonium promotes the reaction [N-methyl-4-aminoantipyrine promotes the reaction [[the compound results in decreased energy homeostasis] which results in decreased abundance of Adenosine Triphosphate]], in HL-60 Cells (PMID 31356851)
- the compound results in decreased energy homeostasis, in HL-60 Cells (PMID 31356851)
- [the compound results in decreased energy homeostasis] which results in decreased abundance of Adenosine Triphosphate, in HL-60 Cells (PMID 31356851)
- N-methyl-4-aminoantipyrine promotes the reaction [the compound results in decreased energy homeostasis], in HL-60 Cells (PMID 31356851)
- N-methyl-4-aminoantipyrine promotes the reaction [[the compound results in decreased energy homeostasis] which results in decreased abundance of Adenosine Triphosphate], in HL-60 Cells (PMID 31356851)
- zinc protoporphyrin promotes the reaction [the compound results in decreased energy homeostasis], in HL-60 Cells (PMID 31356851)
- zinc protoporphyrin promotes the reaction [[the compound results in decreased energy homeostasis] which results in decreased abundance of Adenosine Triphosphate], in HL-60 Cells (PMID 31356851)
- zinc protoporphyrin promotes the reaction [N-methyl-4-aminoantipyrine promotes the reaction [the compound results in decreased energy homeostasis]], in HL-60 Cells (PMID 31356851)
- zinc protoporphyrin promotes the reaction [N-methyl-4-aminoantipyrine promotes the reaction [[the compound results in decreased energy homeostasis] which results in decreased abundance of Adenosine Triphosphate]], in HL-60 Cells (PMID 31356851)
- Acetylcysteine inhibits the reaction [hydroquinone inhibits the reaction [the compound results in increased erythrocyte differentiation]], in K562 Cells (PMID 24709103)
- Arsenic inhibits the reaction [the compound results in increased erythrocyte differentiation], in K562 Cells (PMID 33149232)
- catechol promotes the reaction [the compound results in increased erythrocyte differentiation], in K562 Cells (PMID 24141029)
- Decitabine inhibits the reaction [hydroquinone inhibits the reaction [the compound results in increased erythrocyte differentiation]], in K562 Cells (PMID 23973255)
- Decitabine inhibits the reaction [Phenol inhibits the reaction [the compound results in increased erythrocyte differentiation]], in K562 Cells (PMID 23973255)
- [the compound co-treated with Tetradecanoylphorbol Acetate] results in increased erythrocyte differentiation, in K562 Cells (PMID 35092719)
- the compound results in increased erythrocyte differentiation, in K562 Cells (PMID 23973255, 24141029, 24709103)
- [the compound results in increased erythrocyte differentiation] which results in decreased expression of MIR126 mRNA, in K562 Cells (PMID 28733890)
- [the compound results in increased erythrocyte differentiation] which results in increased expression of MIR451A mRNA, in K562 Cells (PMID 28733890)
- [the compound results in increased erythrocyte differentiation] which results in increased hemoglobin biosynthetic process, in K562 Cells (PMID 28733890)
- hydroquinone inhibits the reaction [the compound results in increased erythrocyte differentiation], in K562 Cells (PMID 23973255, 24709103, 28733890)
- hydroquinone inhibits the reaction [[the compound results in increased erythrocyte differentiation] which results in increased hemoglobin biosynthetic process], in K562 Cells (PMID 28733890)
- MAGI1 protein affects the reaction [hydroquinone inhibits the reaction [the compound results in increased erythrocyte differentiation]], in K562 Cells (PMID 32198055)
- MECOM protein affects the reaction [quinone inhibits the reaction [[the compound co-treated with Tetradecanoylphorbol Acetate] results in increased erythrocyte differentiation]], in K562 Cells (PMID 35092719)
- MIR451A mRNA inhibits the reaction [hydroquinone inhibits the reaction [[the compound results in increased erythrocyte differentiation] which results in increased hemoglobin biosynthetic process]], in K562 Cells (PMID 28733890)
- Phenol inhibits the reaction [the compound results in increased erythrocyte differentiation], in K562 Cells (PMID 23973255)
- quinone inhibits the reaction [[the compound co-treated with Tetradecanoylphorbol Acetate] results in increased erythrocyte differentiation], in K562 Cells (PMID 35092719)
- the compound inhibits the reaction [Ethanol results in decreased glutathione biosynthetic process], in Hepatocytes, Cells, Cultured (PMID 17433488)
- the compound results in decreased glutathione biosynthetic process, in Hepatocytes, Cells, Cultured (PMID 17433488)
- the compound inhibits the reaction [[[lead acetate results in increased abundance of Lead] which results in decreased oxidative phosphorylation] which results in increased glycolytic process], in Cell Line, Tumor, Mitochondria (PMID 36096218)
- Acetylcysteine inhibits the reaction [hydroquinone inhibits the reaction [the compound results in increased hemoglobin biosynthetic process]], in K562 Cells (PMID 24709103)
- catechol promotes the reaction [[the compound co-treated with S-Adenosylhomocysteine] results in increased hemoglobin biosynthetic process], in K562 Cells (PMID 24141029)
- catechol promotes the reaction [[the compound co-treated with S-Adenosylmethionine] results in increased hemoglobin biosynthetic process], in K562 Cells (PMID 24141029)
- COMT mutant form inhibits the reaction [[the compound co-treated with catechol] results in increased hemoglobin biosynthetic process], in K562 Cells (PMID 24141029)
- Decitabine inhibits the reaction [hydroquinone inhibits the reaction [the compound results in increased hemoglobin biosynthetic process]], in K562 Cells (PMID 23973255)
- Decitabine inhibits the reaction [hydroxyhydroquinone inhibits the reaction [the compound results in increased hemoglobin biosynthetic process]], in K562 Cells (PMID 30327826)
- Decitabine inhibits the reaction [Phenol inhibits the reaction [the compound results in increased hemoglobin biosynthetic process]], in K562 Cells (PMID 23973255)
- [the compound co-treated with catechol] results in increased hemoglobin biosynthetic process, in K562 Cells (PMID 24141029)
- [the compound co-treated with S-Adenosylhomocysteine] results in increased hemoglobin biosynthetic process, in K562 Cells (PMID 24141029)
- [the compound co-treated with S-Adenosylmethionine] results in increased hemoglobin biosynthetic process, in K562 Cells (PMID 24141029)
- the compound results in increased hemoglobin biosynthetic process, in K562 Cells (PMID 23973255, 24141029, 24709103)
- hydroquinone inhibits the reaction [the compound results in increased hemoglobin biosynthetic process], in K562 Cells (PMID 23973255, 24709103)
- hydroxyhydroquinone inhibits the reaction [the compound results in increased hemoglobin biosynthetic process], in K562 Cells (PMID 30327826)
- Phenol inhibits the reaction [the compound results in increased hemoglobin biosynthetic process], in K562 Cells (PMID 23973255)
- S-Adenosylhomocysteine promotes the reaction [[the compound co-treated with catechol] results in increased hemoglobin biosynthetic process], in K562 Cells (PMID 24141029)
- S-Adenosylmethionine promotes the reaction [[the compound co-treated with catechol] results in increased hemoglobin biosynthetic process], in K562 Cells (PMID 24141029)
- trichostatin A inhibits the reaction [hydroxyhydroquinone inhibits the reaction [the compound results in increased hemoglobin biosynthetic process]], in K562 Cells (PMID 30327826)
- [the compound co-treated with Tetradecanoylphorbol Acetate] results in increased megakaryocyte differentiation, in K562 Cells (PMID 35092719)
- MECOM protein affects the reaction [quinone inhibits the reaction [[the compound co-treated with Tetradecanoylphorbol Acetate] results in increased megakaryocyte differentiation]], in K562 Cells (PMID 35092719)
- quinone inhibits the reaction [[the compound co-treated with Tetradecanoylphorbol Acetate] results in increased megakaryocyte differentiation], in K562 Cells (PMID 35092719)
- the compound affects mitotic cell cycle process, in Hep G2 Cells (PMID 39486598)
- [the compound affects mitotic cell cycle process] which results in increased mitotic S phase, in Hep G2 Cells (PMID 39486598)
- HSPA8 protein inhibits the reaction [[the compound affects mitotic cell cycle process] which results in increased mitotic S phase], in Hep G2 Cells (PMID 39486598)
- diphenyleneiodonium promotes the reaction [N-methyl-4-aminoantipyrine promotes the reaction [the compound results in increased negative regulation of cell population proliferation]], in HL-60 Cells (PMID 31356851)
- [the compound co-treated with N-methyl-4-aminoantipyrine] results in increased negative regulation of cell population proliferation, in Granulocyte Precursor Cells (PMID 31356851)
- the compound results in increased negative regulation of cell population proliferation, in HL-60 Cells (PMID 31356851)
- N-methyl-4-aminoantipyrine promotes the reaction [the compound results in increased negative regulation of cell population proliferation], in HL-60 Cells (PMID 31356851)
- [Tretinoin results in increased positive regulation of neutrophil differentiation] inhibits the reaction [the compound results in increased negative regulation of cell population proliferation], in HL-60 Cells (PMID 31356851)
- the compound inhibits the reaction [[lead acetate results in increased abundance of Lead] which results in decreased neuron differentiation], in Cell Line, Tumor, Axons, Synapses (PMID 36096218)
- Carbon Monoxide affects the reaction [the compound inhibits the reaction [lead acetate results in increased positive regulation of apoptotic process]], in Cell Line (PMID 29797346)
- the compound inhibits the reaction [lead acetate results in increased positive regulation of apoptotic process], in Cell Line (PMID 29797346)
- the compound promotes the reaction [Cisplatin results in increased positive regulation of apoptotic process], in Prostate, Cell Line, Tumor (PMID 27815112)
- the compound results in increased positive regulation of apoptotic process, in Prostate, Cell Line, Tumor (PMID 27815112)
- the compound results in increased positive regulation of apoptotic process, in HL-60 Cells (PMID 31356851)
- HMOX1 protein affects the reaction [the compound inhibits the reaction [lead acetate results in increased positive regulation of apoptotic process]], in Cell Line (PMID 29797346)
- [montelukast results in increased susceptibility to the compound] which results in increased positive regulation of apoptotic process, in HL-60 Cells (PMID 31356851)
- N-methyl-4-aminoantipyrine promotes the reaction [the compound results in increased positive regulation of apoptotic process], in HL-60 Cells (PMID 31356851)
- [Tretinoin results in increased positive regulation of neutrophil differentiation] inhibits the reaction [the compound results in increased positive regulation of apoptotic process], in HL-60 Cells (PMID 31356851)
- [zinc protoporphyrin results in increased susceptibility to the compound] which results in increased positive regulation of apoptotic process, in HL-60 Cells (PMID 31356851)
- Carbon Monoxide affects the reaction [the compound inhibits the reaction [lead acetate results in increased positive regulation of cellular response to oxidative stress]], in Cell Line (PMID 29797346)
- the compound inhibits the reaction [lead acetate results in increased positive regulation of cellular response to oxidative stress], in Cell Line (PMID 29797346)
- HMOX1 protein affects the reaction [the compound inhibits the reaction [lead acetate results in increased positive regulation of cellular response to oxidative stress]], in Cell Line (PMID 29797346)
- diphenyleneiodonium promotes the reaction [[N-methyl-4-aminoantipyrine results in increased susceptibility to the compound] which results in increased positive regulation of cytolysis], in HL-60 Cells (PMID 31356851)
- [N-methyl-4-aminoantipyrine results in increased susceptibility to the compound] which results in increased positive regulation of cytolysis, in HL-60 Cells (PMID 31356851)
- [Tretinoin results in increased positive regulation of neutrophil differentiation] inhibits the reaction [[N-methyl-4-aminoantipyrine results in increased susceptibility to the compound] which results in increased positive regulation of cytolysis], in HL-60 Cells (PMID 31356851)
- [Tretinoin results in increased positive regulation of neutrophil differentiation] inhibits the reaction [zinc protoporphyrin promotes the reaction [[N-methyl-4-aminoantipyrine results in increased susceptibility to the compound] which results in increased positive regulation of cytolysis]], in HL-60 Cells (PMID 31356851)
- [Tretinoin results in increased positive regulation of neutrophil differentiation] inhibits the reaction [[zinc protoporphyrin results in increased susceptibility to the compound] which results in increased positive regulation of cytolysis], in HL-60 Cells (PMID 31356851)
- [[[Tretinoin results in increased positive regulation of neutrophil differentiation] which affects the susceptibility to diphenyleneiodonium] which results in increased susceptibility to the compound] which results in increased positive regulation of cytolysis, in HL-60 Cells (PMID 31356851)
- zinc protoporphyrin promotes the reaction [[N-methyl-4-aminoantipyrine results in increased susceptibility to the compound] which results in increased positive regulation of cytolysis], in HL-60 Cells (PMID 31356851)
- [zinc protoporphyrin results in increased susceptibility to the compound] which results in increased positive regulation of cytolysis, in HL-60 Cells (PMID 31356851)
- catechol promotes the reaction [the compound results in increased positive regulation of erythrocyte differentiation], in Myeloid Cells, Cell Line, Tumor (PMID 28552822)
- the compound results in increased positive regulation of erythrocyte differentiation, in Myeloid Cells, Cell Line, Tumor (PMID 28552822)
- catechol promotes the reaction [the compound results in increased positive regulation of hemoglobin biosynthetic process], in Myeloid Cells, Cell Line, Tumor (PMID 28552822)
- the compound results in increased positive regulation of hemoglobin biosynthetic process, in Myeloid Cells, Cell Line, Tumor (PMID 28552822)
- the compound results in increased positive regulation of necrotic cell death, in HL-60 Cells (PMID 31356851)
- N-methyl-4-aminoantipyrine promotes the reaction [the compound results in increased positive regulation of necrotic cell death], in HL-60 Cells (PMID 31356851)
- [Tretinoin results in increased positive regulation of neutrophil differentiation] inhibits the reaction [the compound results in increased positive regulation of necrotic cell death], in HL-60 Cells (PMID 31356851)
- [Tretinoin results in increased positive regulation of neutrophil differentiation] inhibits the reaction [N-methyl-4-aminoantipyrine results in increased susceptibility to the compound], in HL-60 Cells (PMID 31356851)
- [Tretinoin results in increased positive regulation of neutrophil differentiation] inhibits the reaction [zinc protoporphyrin results in increased susceptibility to the compound], in HL-60 Cells (PMID 31356851)
- [Tretinoin results in increased positive regulation of neutrophil differentiation] results in decreased susceptibility to [the compound co-treated with N-methyl-4-aminoantipyrine], in HL-60 Cells (PMID 31356851)
- [[Tretinoin results in increased positive regulation of neutrophil differentiation] which affects the susceptibility to diphenyleneiodonium] which results in increased susceptibility to the compound, in HL-60 Cells (PMID 31356851)
- [Tretinoin results in increased positive regulation of neutrophil differentiation] which results in decreased susceptibility to the compound, in HL-60 Cells (PMID 31356851)
- Acetylcysteine inhibits the reaction [the compound results in increased positive regulation of reactive oxygen species biosynthetic process], in Intestine, Large, Cell Line, Tumor (PMID 31054940)
- the compound results in increased positive regulation of reactive oxygen species biosynthetic process, in Intestine, Large, Cell Line, Tumor (PMID 31054940)
- SESN2 protein inhibits the reaction [the compound results in increased positive regulation of reactive oxygen species biosynthetic process], in Intestine, Large, Cell Line, Tumor (PMID 31054940)
- the compound inhibits the reaction [tin protoporphyrin IX results in increased transepithelial chloride transport], in Caco-2 Cells (PMID 17215323)
- the compound results in increased transepithelial chloride transport, in Caco-2 Cells (PMID 17215323)
- the compound results in decreased wound healing, spreading of cells, in Hep G2 Cells (PMID 39486598)
- HSPA8 protein inhibits the reaction [the compound results in decreased wound healing, spreading of cells], in Hep G2 Cells (PMID 39486598)

Compound: Hemin (MeSH D006427)
